(E)-1-(L-Cysteinylglycine-S-yl)-N-hydroxy-omega-(methylsulfanyl)pentan-1-imine <=> 5-Methylthiopentylthiohydroximate
KEGG reaction R13768

[Equation]
(E)-1-(L-Cysteinylglycine-S-yl)-N-hydroxy-omega-(methylsulfanyl)pentan-1-imine <=> 5-Methylthiopentylthiohydroximate
